Reaction: O-[S-(3R-hydroxy-11Z,23Z-dotetracontadienoylpantetheine)-4'-phosphoryl]-L-serine residue + NADP(+) = O-[S-3-oxo-(11Z,23Z-dotetracontadienoylpantetheine)-4'-phosphoryl]-L-serine residue + H(+) + NADPH
Mass and charge balanced.
Compounds:
- O-[S-(3R-hydroxy-11Z,23Z-dotetracontadienoylpantetheine)-4'-phosphoryl]-L-serine residue (MNXM11012; chebi:87891), C56H103N3O10PS*2, charge -1, SMILES [*]N[C@@H](COP(=O)([O-])OCC(C)(C)[C@@H](O)C(=O)NCCC(=O)NCCSC(=O)C[C@H](O)CCCCCCC/C=C\CCCCCCCCCC/C=C\CCCCCCCCCCCCCCCCCC)C([*])=O
- NADP(+) (MNXM5; chebi:58349), C21H25N7O17P3, charge -3, SMILES NC(=O)C1=CC=C[N+]([C@@H]2O[C@H](COP(=O)([O-])OP(=O)([O-])OC[C@H]3O[C@@H](N4C=NC5=C4N=CN=C5N)[C@H](OP(=O)([O-])[O-])[C@@H]3O)[C@@H](O)[C@H]2O)=C1
- O-[S-3-oxo-(11Z,23Z-dotetracontadienoylpantetheine)-4'-phosphoryl]-L-serine residue (MNXM11013; chebi:87890), C56H101N3O10PS*2, charge -1, SMILES [*]N[C@@H](COP(=O)([O-])OCC(C)(C)[C@@H](O)C(=O)NCCC(=O)NCCSC(=O)CC(=O)CCCCCCC/C=C\CCCCCCCCCC/C=C\CCCCCCCCCCCCCCCCCC)C([*])=O
- H(+) (MNXM1; mnx:PROTON), H, charge 1, SMILES [H+]
- NADPH (MNXM738702; chebi:57783), C21H26N7O17P3, charge -4, SMILES NC(=O)C1=CN([C@@H]2O[C@H](COP(=O)([O-])OP(=O)([O-])OC[C@H]3O[C@@H](N4C=NC5=C4N=CN=C5N)[C@H](OP(=O)([O-])[O-])[C@@H]3O)[C@@H](O)[C@H]2O)C=CC1

The same reaction in each source database:
- MetaCyc: a cis,cis-delta11,23-3-hydroxyC42:2-[acp] + NADP+ <= a cis,cis-delta11,23-3-oxo-C42:2-[acp] + NADPH + H+
- ModelSEED: NADPH + H+ + a cis,cis-delta11,23-3-oxo-C42:2-[acp] = NADP + a cis,cis-delta11,23-3-hydroxyC42:2-[acp]

Names: cis,cis-delta11,23-3-oxo-C42:2-[acyl-carrier protein] reductase; RXN1G-637.c; RXN1G-637.d; RXN1G-637.m; RXN1G-637.n; 3-oxoacyl-[acyl-carrier-protein] reductase
EC numbers: 1.1.1.100 (3-oxoacyl-[acyl-carrier-protein] reductase); 1.1.1.M9
Source identifiers: MetaCyc RXN1G-637, ModelSEED rxn26687, ModelSEED rxn38643, ModelSEED rxn38644, ModelSEED rxn38645
MetaNetX MNXR123602
